Opioid proenkephalin pathway
Source: PANTHER, through Pathway Commons. Organism: Homo sapiens.
Pathway Commons derived these pairs by rule from the database's reactions. Any PMIDs belong to those reactions, and may not test the pair.

Binary relations derived from the pathway's reactions:
GTP(4-) affects ADCY2, ADCY7.
Each of ADCY1, ADCY2, ADCY4, ADCY5, ADCY6, ADCY7, ADCY8, ADCY9 changes the state of PRKACA, PRKACB, PRKACG [PMID 1677768, 2001286, 2114169, 3104109, 6328915, 7589461 and 20 more]; PRKAR1A, PRKAR1B, PRKAR2A, PRKAR2B [PMID 1677768, 2001286, 2114169, 3104109, 6328915, 7589461 and 23 more].
ADCY3 changes the state of PRKACA, PRKACB, PRKACG [PMID 1677768, 2001286, 2114169, 3104109, 6328915, 7589461 and 21 more]; PRKAR1A, PRKAR1B, PRKAR2A, PRKAR2B [PMID 1677768, 2001286, 2114169, 3104109, 6328915, 7589461 and 24 more].
Each of GNAI1, GNAI2, GNAI3 changes the state of ADCY2, ADCY7 [PMID 2551506, 7476905, 11040035].
Each of GNB1, GNB2, GNB3, GNB4, GNB5, GNG10, GNG12, GNG2, GNG3, GNG4, GNG5, GNG7, GNG8, GNGT2 changes the state of ADCY2, ADCY7.
Each of SNAP23, SNAP25, SNAP29, STX3, VAMP1, VAMP2, VAMP3, VAMP8 changes the state of PENK.
ATP(4-) is consumed under control of ADCY1, ADCY4, ADCY5, ADCY6, ADCY7, ADCY9 [PMID 1427768, 1677768, 2001286, 2114169, 3104109, 6328915 and 32 more]; ADCY2, ADCY8 [PMID 1677768, 2001286, 2114169, 3104109, 6328915, 7589461 and 19 more]; ADCY3 [PMID 1427768, 1677768, 2001286, 2114169, 3104109, 6328915 and 33 more].
ATP(4-) is used to produce 3',5'-cyclic AMP.
Each of ADCY1, ADCY2, ADCY3, ADCY4, ADCY6, ADCY7, ADCY8, ADCY9 controls production of 3',5'-cyclic AMP [PMID 7814360, 12834807, 14734786].
ADCY5 controls production of 3',5'-cyclic AMP [PMID 7814360, 12834807, 14734786, 15521361].
Found in complexes with one another: GNAI1, OPRD1, PDYN.
Found in complexes with one another: GNAI2, OPRD1, PENK.
Found in complexes with one another: GNAI3, OPRD1, PDYN.
Found in complexes with one another: GNB1, OPRD1, PDYN.
Found in complexes with one another: GNB2, OPRD1, PDYN.
Found in complexes with one another: GNB3, OPRD1, PDYN.
Found in complexes with one another: GNB4, OPRD1, PDYN.
Found in complexes with one another: GNB5, OPRD1, PDYN.
Found in complexes with one another: GNG10, OPRD1, PDYN.
Found in complexes with one another: GNG12, OPRD1, PDYN.
Found in complexes with one another: GNG2, OPRD1, PDYN.
Found in complexes with one another: GNG3, OPRD1, PDYN.
Found in complexes with one another: GNG4, OPRD1, PDYN.
Found in complexes with one another: GNG5, OPRD1, PDYN.
Found in complexes with one another: GNG7, OPRD1, PDYN.
Found in complexes with one another: GNG8, OPRD1, PDYN.
Found in complexes with one another: GNGT2, OPRD1, PDYN.
Found in complexes with one another: GNAI2, PDYN.
Found in complexes with one another: GNAI1, PENK.
Found in complexes with one another: GNAI3, PENK.
Found in complexes with one another: GNB1, PENK.
Found in complexes with one another: GNB2, PENK.
Found in complexes with one another: GNB3, PENK.
Found in complexes with one another: GNB4, PENK.
Found in complexes with one another: GNB5, PENK.
Found in complexes with one another: GNG10, PENK.
Found in complexes with one another: GNG12, PENK.
Found in complexes with one another: GNG2, PENK.
Found in complexes with one another: GNG3, PENK.
Found in complexes with one another: GNG4, PENK.
Found in complexes with one another: GNG5, PENK.
Found in complexes with one another: GNG7, PENK.
Found in complexes with one another: GNG8, PENK.
Found in complexes with one another: GNGT2, PENK.

Genes (44): ADCY1, ADCY2, ADCY3, ADCY4, ADCY5, ADCY6, ADCY7, ADCY8, ADCY9, GNAI1, GNAI2, GNAI3, GNB1, GNB2, GNB3, GNB4, GNB5, GNG10, GNG12, GNG2, GNG3, GNG4, GNG5, GNG7, GNG8, GNGT2, OPRD1, PDYN, PENK, PRKACA, PRKACB, PRKACG, PRKAR1A, PRKAR1B, PRKAR2A, PRKAR2B, SNAP23, SNAP25, SNAP29, STX3, VAMP1, VAMP2, VAMP3, VAMP8
Small molecules (3): 3',5'-cyclic AMP; ATP(4-); GTP(4-)